# RPL11 (ribosomal protein L11)

Organism: Homo sapiens
Source: CollecTRI2
Regulator class: candidate transcription cofactor
Content: signed links from curated resources and from text mining of abstracts (ExTRI2); counts in brackets are statements of an increase or a decrease

Activated targets (2):
- RPL23A (ribosomal protein L23a): ExTRI2; PMID 34782045
- TP53 (tumor protein p53): ExTRI2 (5 up, 2 down); PMID 30024791, 24120868, 36435197, 26489471, 27617574, 33631277

Repressed targets (1):
- MDM2 (MDM2 proto-oncogene): ExTRI2; PMID 24120868

Targets with no sign in the literature, given a positive sign by the database's default rules (1):
- IRGM (immunity related GTPase M): ExTRI2; PMID 31988106
